A biochemical reaction

## Equation
Acetyl-[acyl-carrier protein] + Malonate <=> Malonyl-[acyl-carrier protein] + Acetate

## Compounds
Acetate (C00033, C2H4O2)
Malonate (C00383, C3H4O4)
Malonyl-[acyl-carrier protein] (C01209, C3H3O3SR)
Acetyl-[acyl-carrier protein] (C03939, C2H3OSR)

## Substrate-product pairs
Acetate / Acetyl-[acyl-carrier protein] (RC00012)
Malonate / Malonyl-[acyl-carrier protein] (RC00014)

Name of this reaction: acetyl-[acyl-carrier-protein]: malonate S-[acyl-carrier-protein]transferase
KEGG reaction R08944

## Enzymes
acetyl-S-ACP:malonate ACP transferase (EC 2.3.1.187)

## Orthologs
malonate decarboxylase alpha subunit (mdcA, K13929)

## Cross-references
RHEA: 17652
